Automatic matches of the figure's words to Homo sapiens gene names (unchecked): LGR5, RNF43, LRP5, LRP6, ZNRF3

Caption: LGR5 potentiates the WNT–β-catenin signaling pathway that maintains the stem-cell-like phenotype, impeding cellular differentiation. (a) In the presence of LGR5 and RSPO, the E3 ubiquitin ligases RNF43/ZNFR3 are sequestered by LGR5, leading to the internalization and degradation of the LGR5 protein complex. In this process, RNF43/ZNFR3 are prevented from binding to and degrading the WNT receptor Fzd, and thus prevented from downregulating WNT signaling. (b) In the absence of LGR5 (or loss of WNT signaling), RNF43/ZNFR3 target Fzd for degradation, downregulating WNT signaling [18]
Paper: Petosemtamab, a Bispecific Antibody Targeting Epidermal Growth Factor Receptor (EGFR) and Leucine-Rich G Repeat-Containing Protein-Coupled Receptor (LGR5) Designed for Broad Clinical Applications. Ante S. Lundberg, et al. Cancers (Basel). 2025 May;17(10). PMC12110399, F3
Pathway figure: LGR5 potentiates the WNT–Beta-catenin signaling pathway that maintains the stem-cell-like phenotype, impeding cellular differentiation
